MNXR159207: reaction in the MetaNetX namespace

Reaction: 157 Beta hydroxy dodecanoic acid (MNXM1092603) + 58 Decanoyl acyl carrier protein (MNXM1092835) + 185 Dodecanoyl-[acp] (MNXM1092908) + 67 Heptadecanoyl-ACP (MNXM1093150) + 60 Heptadecenoyl-ACP (MNXM1093153) + 740 Hexadecenoyl-ACP (MNXM1093162) + 32 Octanoyl acyl carrier protein (MNXM1093477) + 1443 Octadecenoyl-ACP (MNXM1093482) + 12 Pentadecanoyl-ACP (MNXM1093930) + 13 Tetradecanoyl-ACP (MNXM1094278) + 1082 Hexanoyl acyl carrier protein (MNXM742037) = 1000 Lipids c (MNXM1093299) + 3692 acyl carrier protein
Not balanced or not checked.
Compounds:
- Beta hydroxy dodecanoic acid (MNXM1092603; biggM:bhdodec)
- Decanoyl acyl carrier protein (MNXM1092835; biggM:decacp)
- Dodecanoyl-[acp] (MNXM1092908; biggM:dodecacp)
- Heptadecanoyl-ACP (MNXM1093150; biggM:hepacp)
- Heptadecenoyl-ACP (MNXM1093153; biggM:hepeacp)
- Hexadecenoyl-ACP (MNXM1093162; biggM:hexeacp)
- Octanoyl acyl carrier protein (MNXM1093477; biggM:octacp)
- Octadecenoyl-ACP (MNXM1093482; biggM:octeacp)
- Pentadecanoyl-ACP (MNXM1093930; biggM:penacp)
- Tetradecanoyl-ACP (MNXM1094278; biggM:tetacp)
- Hexanoyl acyl carrier protein (MNXM742037; biggM:hexacp), C17H31N2O8PS*, charge -1, SMILES [*]OP(=O)([O-])OCC(C)(C)C(O)C(=O)NCCC(=O)NCCSC(=O)CCCCC
- Lipids c (MNXM1093299; biggM:lipids)
- acyl carrier protein (named as in the source reaction)

The same reaction in each source database:
- BiGG LIPIDS: 3.692 Acyl carrier protein + Lipids c = 0.058 Decanoyl acyl carrier protein + 1.082 Hexanoyl acyl carrier protein + 0.032 Octanoyl acyl carrier protein + 0.185 Dodecanoyl-[acp] + 0.013 Tetradecanoyl-ACP + 0.012 Pentadecanoyl-ACP + 0.74 Hexadecenoyl-ACP + 0.067 Heptadecanoyl-ACP + 0.06 Heptadecenoyl-ACP + 1.443 Octadecenoyl-ACP + 0.157 Beta hydroxy dodecanoic acid
